Text mining of the figure suggests these Homo sapiens genes: TG, OGDH, SLC13A5

Caption: Cartoon illustration of the physiological roles and therapeutic implications of OCT1, SLC13A5 and ZnT8 in glucose metabolism, lipogenesis and insulin pathway. Inhibition of OCT1 (e.g., metformin treatment) results in lowered hepatic thiamine uptake, and consequently reduced TPP levels. The reduced ATP production, due to the decreased PDH and OGDH activity, triggers AMPK activation. The inhibition of SLC13A5 leads to lowered cytosol citrate contents, which attenuate the activating effect of citrate in malonyl-CoA synthesis. Both OCT1 and SLC13A5 inhibition reduce TG synthesis in the liver. Inhibition of ZnT8 causes reduced zinc release from the β-cell, and thus attenuates the autocrine effect of zinc in glucose induced insulin production; the hepatic zinc content is also reduced, with concomitant increased insulin clearance. The effects of OCT1, SLC13A5 and ZnT8 inhibition are shown with red, yellow and blue arrows respectively
Paper: The physiological role of drug transporters. Yu Liang, et al. Protein Cell. 2015 May;6(5):334-350. PMC4417677, Figure 1
Pathway figure: Cartoon illustration of the physiological roles and therapeutic implications of OCT1, SLC13A5 and ZnT8 in glucose metabolism, lipogenesis and insulin pathway
